Relations of Homo sapiens FAM83E in Comparative Toxicogenomics Database, through Pathway Commons
This database curates links between chemicals and genes. Its gene-to-gene pairs are inferred by rule, often only because both genes are linked to the same chemical, so the cited papers may not show a direct effect.

FAM83E has its expression controlled by TGFB1 [PMID 30165855].
FAM83E is affected by 17beta-estradiol [PMID 30165855, 31614463]; 4,4'-sulfonyldiphenol [PMID 31601247]; N(alpha)-methyl-L-tryptophan [PMID 31054353]; Resveratrol [PMID 23557933]; aristolochic acid A [PMID 33212167]; benzo[a]pyrene [PMID 27901495]; butanal [PMID 26079696]; calcitriol [PMID 21592394]; cisplatin [PMID 27392435]; copper(II) sulfate [PMID 19549813]; lead(0) [PMID 31636367]; sodium arsenite [PMID 34032870, 37682722]; testosterone [PMID 21592394]; valproic acid [PMID 29154799].